Pathway figure: An overview of Wnt signaling pathway
Paper: The WNT Framework in Shaping Immune Cell Responses During Bacterial Infections. Tanushree Mukherjee, et al. Front Immunol. 2019;10:1985. PMC6712069, Figure 1
Text mining of the figure suggests these Homo sapiens genes: RYK, CTNNB1, AXIN2, APC, RHO, JUN, ZNRF3, RNF43, SOST, LRP5
